# Pak3
Organism: Mus musculus
Protein name: Serine/threonine-protein kinase PAK 3

Ligands in cell-cell communication lists:
1. Rac1 (Ras-related C3 botulinum toxin substrate 1): listed by Ding 2016